MNXR134759: R06880

Reaction: 4-Methyl-2,4-bis-(p-hydroxyphenyl)pent-1-ene (MNXM10216) = bisphenol A (MNXM2643)
Not balanced or not checked.

The same reaction in each source database:
- ModelSEED rxn04689 (R06880): Bisphenol A = 4-Methyl-2,4-bis-(p-hydroxyphenyl)pent-1-ene
